MNXR158212: Transport of HisLysThr, Extracellular

Reaction: PMF (MNXM01) [side 1] + Histidyl-Lysyl-Threonine (MNXM744746) [side 1] = PMF (MNXM01) [side 2] + Histidyl-Lysyl-Threonine (MNXM744746) [side 2]
Mass and charge balanced. Transport between compartments.
Compounds:
- PMF (MNXM01; mnx:PMF), H, charge 1, SMILES [H+]
- Histidyl-Lysyl-Threonine (MNXM744746; biggM:hislysthr), C16H29N6O5, charge 1, SMILES C[C@@H](O)[C@@H](NC(=O)[C@H](CCCC[NH3+])NC(=O)[C@H](N)CC1=CNC=N1)C(=O)O

The same reaction in each source database:
- BiGG HISLYSTHRt (Transport of HisLysThr, Extracellular): H+ [cytosol] + Histidyl-Lysyl-Threonine [cytosol] = H+ [extracellular] + Histidyl-Lysyl-Threonine [extracellular]
- VMH HISLYSTHRt: h [extracellular] + Histidyl-Lysyl-Threonine [extracellular] => h [cytosol] + Histidyl-Lysyl-Threonine [cytosol]
